MNXR132579: trypanothione synthase

Reaction: Enzyme-Glutathione-Spermidine complex = Enzyme-Spermidine complex + glutathione
Not balanced or not checked.
EC numbers: 6.3.1.9 (trypanothione synthase)

The same reaction in each source database:
- SABIO-RK 14051: Reduced glutathione + Enzyme-Spermidine complex = Enzyme-Glutathione-Spermidine complex
